One subsystem of Human-GEM, a genome-scale metabolic model of Homo sapiens: 4012 reactions and 533 genes (part 20 of 22).

reaction | equation | compartment | EC | gene rule | PMID
transport of 2-oxobutyrate (mitochondria to cytosol) | 2-oxobutyrate [mitochondria] + H+ [inner mitochondria] => 2-oxobutyrate [cytosol] + H+ [mitochondria] | several | - | SLC16A8 or SLC16A6 or SLC16A7 or SLC16A3 or SLC16A1 or SLC16A4 or SLC16A5 | 17603022, 6240978, 7876265
Transport by ABCg2 into Extracellular Space | ATP [cytosol] + H2O [cytosol] + protoporphyrin [cytosol] => ADP [cytosol] + H+ [cytosol] + Pi [cytosol] + protoporphyrin [extracellular] | several | 7.6.2.2 | ABCG2 | 20705604
Tyraminium Proton Symport, Cytosol | H+ [cytosol] + tyramine [cytosol] <=> H+ [extracellular] + tyramine [extracellular] | several | - | SLC29A4 | 16099839
Tyraminium Transport, Cytosol | tyramine [cytosol] <=> tyramine [extracellular] | several | - | SLC22A2 or SLC22A3 or SLC22A1 | 16722235
Tryptaminium Transport, Cytosol | H+ [cytosol] + tryptamine [cytosol] <=> H+ [extracellular] + tryptamine [extracellular] | several | - | SLC29A4 | 16099839, 22396231
Transport in via Sodium Symport into Extracellular Space | Na+ [extracellular] + selenomethionine [extracellular] => Na+ [cytosol] + selenomethionine [cytosol] | several | - | (CLTRN and SLC6A19) or (ACE2 and SLC6A19) or SLC38A1 or SLC38A2 or SLC22A5 | 2723818
Assumed Passive Diffusion into Extracellular Space | selenomethionine [extracellular] <=> selenomethionine [cytosol] | several | - | - | -
Transport (ATP-Dependent) into Extracellular Space | 5(S)-HEPE [cytosol] + ATP [cytosol] + H2O [cytosol] => 5(S)-HEPE [extracellular] + ADP [cytosol] + H+ [cytosol] + Pi [cytosol] | several | - | ABCC1 or ABCC4 | 18353444, 23945567
Transport (ATP-Dependent) into Extracellular Space | 5,15-DiHETE [cytosol] + ATP [cytosol] + H2O [cytosol] => 5,15-DiHETE [extracellular] + ADP [cytosol] + H+ [cytosol] + Pi [cytosol] | several | 7.6.2.2 | ABCC1 or ABCC4 | 18353444, 23945567
Transport (ATP-Dependent) into Extracellular Space | 15-deoxy-prostaglandin J2 [cytosol] + ATP [cytosol] + H2O [cytosol] => 15-deoxy-prostaglandin J2 [extracellular] + ADP [cytosol] + H+ [cytosol] + Pi [cytosol] | several | - | ABCC1 or ABCC4 | 12835412, 18353444
Transport (ATP-Dependent) into Extracellular Space | 11-dehydro-thromboxane B2 [cytosol] + ATP [cytosol] + H2O [cytosol] => 11-dehydro-thromboxane B2 [extracellular] + ADP [cytosol] + H+ [cytosol] + Pi [cytosol] | several | 7.6.2.2 | ABCC1 or ABCC4 | 12835412, 18353444
Transport by Ent1/Ent2 into Extracellular Space | quinonoid dihydrobiopterin [extracellular] <=> quinonoid dihydrobiopterin [cytosol] | several | - | - | 20956085
Export Mediated by ATP Binding Cassette (ABC) Transporters | ATP [cytosol] + H2O [cytosol] + sphingosine-1-phosphate [cytosol] => ADP [cytosol] + H+ [cytosol] + Pi [cytosol] + sphingosine-1-phosphate [extracellular] | several | 7.6.2.2 | ABCC1 or ABCA1 | -
Facilitated Diffusion Through Uniport Octs Transporters into Extracellular Space | 1,3-diaminopropane [cytosol] <=> 1,3-diaminopropane [extracellular] | several | - | SLC22A2 or SLC22A3 or SLC22A1 | 23458604, 21128598
(3, 4-Dihydroxyphenyl)Acetate (Dopac) Transport, Cytosol | 3,4-dihydroxyphenylacetate [cytosol] <=> 3,4-dihydroxyphenylacetate [extracellular] | several | - | SLC22A8 or SLC22A6 | 14737013
3, 4-Dihydroxymandelate Transport, Cytosol | 3,4-dihydroxymandelate [cytosol] <=> 3,4-dihydroxymandelate [extracellular] | several | - | SLC22A8 or SLC22A6 | 14737013
5-Methoxytryptophol Transport, Cytosol | 5-methoxytryptophol [cytosol] <=> 5-methoxytryptophol [extracellular] | several | - | SLC22A8 or SLC22A6 | 14737013
Transport of Isobutyrylglycine into Cytosol | isobutyrylglycine [mitochondria] => isobutyrylglycine [cytosol] | several | - | - | 20836999
Transport of Isobutyrylglycine into Extracellular Space | isobutyrylglycine [cytosol] => isobutyrylglycine [extracellular] | several | - | - | 20836999
Transport of N-Acetyl-L-Cysteine into Cytosol | N-acetyl-L-cysteine [mitochondria] <=> N-acetyl-L-cysteine [cytosol] | several | - | - | -
Transport of N-Acetyl-L-Cysteine into Extracellular Space | N-acetyl-L-cysteine [cytosol] <=> N-acetyl-L-cysteine [extracellular] | several | - | - | -
Transport of Trans-4-Coumarate, Mitochondrial | 4-coumarate [mitochondria] <=> 4-coumarate [cytosol] | several | - | - | -
Transport of 4-Hydroxybenzoate, Extracellular Space | 4-hydroxybenzoate [cytosol] => 4-hydroxybenzoate [extracellular] | several | - | - | -
Transport of Succinic Semialdehyde, Mitochondrial | succinate semialdehyde [mitochondria] <=> succinate semialdehyde [cytosol] | several | - | - | -
Transport of Succinic Semialdehyde, Extracellular Space | succinate semialdehyde [cytosol] <=> succinate semialdehyde [extracellular] | several | - | - | -
Transport of 15(R)-HEPE, Endoplasmatic Reticulum, Active Transport | 15(R)-HEPE [endoplasmic reticulum] + ATP [endoplasmic reticulum] + H2O [endoplasmic reticulum] => 15(R)-HEPE [cytosol] + ADP [endoplasmic reticulum] + H+ [endoplasmic reticulum] + Pi [endoplasmic reticulum] | several | - | - | 24653705, 9831619, 5555776, 23104810
Transport of 15(R)-HEPE, Extracellular Space, Active Transport | 15(R)-HEPE [cytosol] + ATP [cytosol] + H2O [cytosol] => 15(R)-HEPE [extracellular] + ADP [cytosol] + H+ [cytosol] + Pi [cytosol] | several | - | - | 24653705, 9831619, 5555776, 23104810
Transport of Succinic Semialdehyde, Mitochondrial | ecgonine-methyl ester [endoplasmic reticulum] <=> ecgonine-methyl ester [cytosol] | several | - | - | -
Transport of Succinic Semialdehyde, Extracellular Space | ecgonine-methyl ester [cytosol] <=> ecgonine-methyl ester [extracellular] | several | - | - | -
transport of 12-hydroxy-arachidonate (endoplasmic reticulum to cytosol) | 12-hydroxy-arachidonate [endoplasmic reticulum] + ATP [endoplasmic reticulum] + H2O [endoplasmic reticulum] => 12-hydroxy-arachidonate [cytosol] + ADP [endoplasmic reticulum] + H+ [endoplasmic reticulum] + Pi [endoplasmic reticulum] | several | - | - | 9831619, 5555776, 23104810
Transport of 12 Hydroxy Arachidonic Acid, Extracellular Space, Active Transport | 12-hydroxy-arachidonate [cytosol] + ATP [cytosol] + H2O [cytosol] => 12-hydroxy-arachidonate [extracellular] + ADP [cytosol] + H+ [cytosol] + Pi [cytosol] | several | - | - | 9831619, 5555776, 23104810
transport of 18-hydroxy-arachidonate (endoplasmic reticulum to cytosol) | 18-hydroxy-arachidonate [endoplasmic reticulum] + ATP [endoplasmic reticulum] + H2O [endoplasmic reticulum] => 18-hydroxy-arachidonate [cytosol] + ADP [endoplasmic reticulum] + H+ [endoplasmic reticulum] + Pi [endoplasmic reticulum] | several | - | - | 9831619, 5555776, 23104810
Transport of 18 Hydroxy Arachidonic Acid, Extracellular Space, Active Transport | 18-hydroxy-arachidonate [cytosol] + ATP [cytosol] + H2O [cytosol] => 18-hydroxy-arachidonate [extracellular] + ADP [cytosol] + H+ [cytosol] + Pi [cytosol] | several | - | - | 9831619, 5555776, 23104810
Transport of Squalene, Endoplasmatic Reticulum, within Chylomicron | squalene [endoplasmic reticulum] => squalene [cytosol] | several | - | - | 10998465
Transport of Squalene, Extracellular Space, within Chylomicron | squalene [cytosol] => squalene [extracellular] | several | - | - | 10998465
Transport of 5-Guanidino-2-Oxopentanoic Acid, Peroxisomal | 5-guanidino-2-oxopentanoate [peroxisome] <=> 5-guanidino-2-oxopentanoate [cytosol] | several | - | PXMP2 | 19352492
Transport of 5-Guanidino-2-Oxopentanoic Acid, Extracellular | 5-guanidino-2-oxopentanoate [cytosol] <=> 5-guanidino-2-oxopentanoate [extracellular] | several | - | - | -
Transport of 3Beta-Hydroxyandrost-5-En-17-One | ATP [cytosol] + dehydroepiandrosterone [cytosol] + H2O [cytosol] => ADP [cytosol] + dehydroepiandrosterone [extracellular] + H+ [cytosol] + Pi [cytosol] | several | - | - | 15448171
Transport of 16Alpha-Hydroxydehydroepiandrosterone, Endoplasmatic Reticulum | 16alpha-hydroxydehydroepiandrosterone [endoplasmic reticulum] + ATP [cytosol] + H2O [cytosol] => 16alpha-hydroxydehydroepiandrosterone [cytosol] + ADP [cytosol] + H+ [cytosol] + Pi [cytosol] | several | - | - | 15290871
Transport of 16Alpha-Hydroxydehydroepiandrosterone, Extracellular | 16alpha-hydroxydehydroepiandrosterone [cytosol] + ATP [cytosol] + H2O [cytosol] => 16alpha-hydroxydehydroepiandrosterone [extracellular] + ADP [cytosol] + H+ [cytosol] + Pi [cytosol] | several | - | ABCB1 | 15290871
Transport of 5Alpha-Androstane-3, 17-Dione, Endoplasmatic Reticulum | 5alpha-androstane-3,17-dione [endoplasmic reticulum] + ATP [cytosol] + H2O [cytosol] => 5alpha-androstane-3,17-dione [cytosol] + ADP [cytosol] + H+ [cytosol] + Pi [cytosol] | several | - | - | 15290871
Transport of 5Alpha-Androstane-3, 17-Dione, Extracellular | 5alpha-androstane-3,17-dione [cytosol] + ATP [cytosol] + H2O [cytosol] => 5alpha-androstane-3,17-dione [extracellular] + ADP [cytosol] + H+ [cytosol] + Pi [cytosol] | several | - | ABCB1 | 15290871
Transport of Estrone, Extracellular | ATP [cytosol] + estrone [cytosol] + H2O [cytosol] => ADP [cytosol] + estrone [extracellular] + H+ [cytosol] + Pi [cytosol] | several | - | - | 15290871, 11105986
Transport of 2-Hydroxyestrone, Extracellular | 2-hydroxyestrone [cytosol] + ATP [cytosol] + H2O [cytosol] => 2-hydroxyestrone [extracellular] + ADP [cytosol] + H+ [cytosol] + Pi [cytosol] | several | - | - | 15290871, 11105986
transport of cholesterol-ester-palm (endoplasmic reticulum to cytosol) | cholesterol-ester-palm [endoplasmic reticulum] => cholesterol-ester-palm [cytosol] | several | - | - | 10998465
Transport of Cholesterol-Ester-Palm, Extracellular Space, within Lipoproteins | cholesterol-ester-palm [cytosol] => cholesterol-ester-palm [extracellular] | several | - | - | 10998465
transport of 24-hydroxycholesterol (endoplasmic reticulum to cytosol) | 24-hydroxycholesterol [endoplasmic reticulum] => 24-hydroxycholesterol [cytosol] | several | - | - | 10998465
transport of 24-hydroxycholesterol (cytosol to extracellular) | 24-hydroxycholesterol [cytosol] => 24-hydroxycholesterol [extracellular] | several | - | - | 10998465
Transport of 26-Hydroxycholesterol, Extracellular Space, within Lipoproteins | 26-hydroxycholesterol [cytosol] => 26-hydroxycholesterol [extracellular] | several | - | - | 10998465
Transport of 25-Hydroxycholesterol, Endoplasmatic Reticulum, within Lipoproteins | 25-hydroxycholesterol [endoplasmic reticulum] => 25-hydroxycholesterol [cytosol] | several | - | - | 10998465
Transport of 25-Hydroxycholesterol, Extracellular Space, within Lipoproteins | 25-hydroxycholesterol [cytosol] => 25-hydroxycholesterol [extracellular] | several | - | - | 10998465
Transport of Desmosterol, Endoplasmatic Reticulum, within Lipoproteins | desmosterol [endoplasmic reticulum] => desmosterol [cytosol] | several | - | - | 10998465
Transport of Desmosterol, Extracellular Space, within Lipoproteins | desmosterol [cytosol] => desmosterol [extracellular] | several | - | - | 10998465
Transport of 3-Iodo-L-Tyrosine | 3-iodo-L-tyrosine [cytosol] + Na+ [extracellular] <=> 3-iodo-L-tyrosine [extracellular] + Na+ [cytosol] | several | - | - | -
Transport of 3, 5-Diiodo-L-Tyrosine | 3,5-diiodo-L-tyrosine [cytosol] + Na+ [extracellular] <=> 3,5-diiodo-L-tyrosine [extracellular] + Na+ [cytosol] | several | - | - | -
Transport of 13-Cis-Retinoate | 13-cis-retinoate [cytosol] <=> 13-cis-retinoate [extracellular] | several | - | - | -
Transport of 9-Cis-Retinoate | 9-cis-retinoate [cytosol] <=> 9-cis-retinoate [extracellular] | several | - | - | -
2, 5-Dihydroxybenzoate Diffusion, Cytosol | 2,5-dihydroxybenzoate [cytosol] <=> 2,5-dihydroxybenzoate [extracellular] | several | - | - | -
Formyl-N-Acetyl-5-Methoxykynurenamine Diffusion, Cytosol | formyl-N-acetyl-5-methoxykynurenamine [cytosol] <=> formyl-N-acetyl-5-methoxykynurenamine [extracellular] | several | - | - | -
Peroxynitrite Diffusion, Cytosol | peroxynitrite [cytosol] <=> peroxynitrite [extracellular] | several | - | - | 19267456
Transport of HomocysteineThiolactone | homocysteine-thiolactone [cytosol] <=> homocysteine-thiolactone [extracellular] | several | - | - | 22406444
Transport (ATP-Dependent) into Extracellular Space | ATP [cytosol] + gamma-glutamyl-cysteine [cytosol] + H2O [cytosol] => ADP [cytosol] + gamma-glutamyl-cysteine [extracellular] + H+ [cytosol] + Pi [cytosol] | several | - | - | 12897433
Melatonin Diffusion, Cytosol | melatonin [cytosol] => melatonin [extracellular] | several | - | - | 15649735
6-Hydroxymelatonin Diffusion, Cytosol | 6-hydroxymelatonin [cytosol] => 6-hydroxymelatonin [extracellular] | several | - | - | -
Assumed Passive Diffusion into Extracellular Space | picolinic acid [cytosol] <=> picolinic acid [extracellular] | several | - | - | -
Assumed Passive Diffusion into Extracellular Space | uroporphyrin I [cytosol] <=> uroporphyrin I [extracellular] | several | - | - | -
Assumed Passive Diffusion into Extracellular Space | porphobilinogen [cytosol] <=> porphobilinogen [extracellular] | several | - | - | -
Assumed Passive Diffusion into Extracellular Space | propane-1,2-diol [cytosol] <=> propane-1,2-diol [extracellular] | several | - | - | -
Assumed Passive Diffusion into Extracellular Space | S-adenosylmethioninamine [cytosol] <=> S-adenosylmethioninamine [extracellular] | several | - | - | 12031851
Assumed Passive Diffusion into Extracellular Space | L-xylulose [cytosol] <=> L-xylulose [extracellular] | several | - | - | -
Assumed Passive Diffusion into Extracellular Space | D-xylulose [cytosol] <=> D-xylulose [extracellular] | several | - | - | -
Assumed Passive Diffusion into Extracellular Space | D-gluconic acid [cytosol] <=> D-gluconic acid [extracellular] | several | - | - | -
Assumed Passive Diffusion into Extracellular Space | malonic-dialdehyde [cytosol] <=> malonic-dialdehyde [extracellular] | several | - | - | 7132582
Assumed Passive Diffusion into Extracellular Space | Methanethiol [cytosol] <=> Methanethiol [extracellular] | several | - | - | -
Assumed Passive Diffusion into Extracellular Space | imidazole-4-acetate [extracellular] <=> imidazole-4-acetate [cytosol] | several | - | - | -
Passive Diffusion into Extracellular Space | sphinganine [extracellular] <=> sphinganine [cytosol] | several | - | - | 16009329, 25133174
transport of sphinganine (cytosol to endoplasmic reticulum) | sphinganine [cytosol] <=> sphinganine [endoplasmic reticulum] | several | - | - | -
transport of sphinganine (cytosol to nucleus) | sphinganine [cytosol] <=> sphinganine [nucleus] | several | - | - | 29937227, 32530796
Sphinganine Intracellular Transport | sphinganine [cytosol] <=> sphinganine [Golgi apparatus] | several | - | - | -
Assumed Passive Diffusion into Extracellular Space | 2-arachidonoylglycerol [cytosol] <=> 2-arachidonoylglycerol [extracellular] | several | - | - | 16808043, 25817877
Transport (ATP-Dependent) into Extracellular Space | 12,13-hydroxyoctadec-9(z)-enoate [cytosol] + ATP [cytosol] + H2O [cytosol] => 12,13-hydroxyoctadec-9(z)-enoate [extracellular] + ADP [cytosol] + H+ [cytosol] + Pi [cytosol] | several | - | - | 9831619, 5555776, 23104810
Transport (ATP-Dependent) into Extracellular Space | 9,10-hydroxyoctadec-12(Z)-enoate [cytosol] + ATP [cytosol] + H2O [cytosol] => 9,10-hydroxyoctadec-12(Z)-enoate [extracellular] + ADP [cytosol] + H+ [cytosol] + Pi [cytosol] | several | - | - | 9831619, 5555776, 23104810
Transport to Extracellular Space | fructose-1,6-bisphosphate [cytosol] <=> fructose-1,6-bisphosphate [extracellular] | several | - | - | -
Transport of Cocaine | cocaine [extracellular] <=> cocaine [cytosol] | several | - | - | -
Transport of Cocaine, Endoplasmic Reticulum | cocaine [cytosol] <=> cocaine [endoplasmic reticulum] | several | - | - | -
Transport of 5-Amino-2-Oxopentanoic Acid, Peroxisome | 5-amino-2-oxopentanoic acid [peroxisome] <=> 5-amino-2-oxopentanoic acid [cytosol] | several | - | PXMP2 | 19352492
Transport of 5-Amino-2-Oxopentanoic Acid, Extracellular | 5-amino-2-oxopentanoic acid [cytosol] <=> 5-amino-2-oxopentanoic acid [extracellular] | several | - | - | -
Transport of Lanosterol, Endoplasmic Reticulum | lanosterol [endoplasmic reticulum] => lanosterol [cytosol] | several | - | - | -
Transport of Lanosterol | lanosterol [cytosol] => lanosterol [extracellular] | several | - | - | 10998465
Transport of Apo B, Extracellular | apoB100 [cytosol] <=> apoB100 [extracellular] | several | - | - | -
Transport of Apo C1, Extracellular | apoC1 [cytosol] <=> apoC1 [extracellular] | several | - | - | -
Transport of Apo C2, Extracellular | apoC2 [cytosol] <=> apoC2 [extracellular] | several | - | - | -
Transport of Apo C3, Extracellular | apoC3 [cytosol] <=> apoC3 [extracellular] | several | - | - | -
Transport of Apo E, Extracellular | apoE [cytosol] <=> apoE [extracellular] | several | - | - | -
Dopamine 4-0-Sulfate Transport (Diffusion) | Dopamine 4-O-Sulphate [cytosol] => Dopamine 4-O-Sulphate [extracellular] | several | - | - | 23826355
Dopamine 4-O-Glucuronide Transport | ATP [cytosol] + H2O [cytosol] + Dopamine-4-O-Glucuronide [cytosol] => ADP [cytosol] + H+ [cytosol] + Pi [cytosol] + Dopamine-4-O-Glucuronide [extracellular] | several | 7.6.2.2 | ABCC1 | -
Dopamine 3-O-Glucuronide Transport | ATP [cytosol] + H2O [cytosol] + Dopamine-3-O-Glucuronide [cytosol] => ADP [cytosol] + H+ [cytosol] + Pi [cytosol] + Dopamine-3-O-Glucuronide [extracellular] | several | 7.6.2.2 | ABCC1 | 8640791
Transport of 5-S-Glutathionyl-L-Dopa | 5-S-glutathionyl-L-dopa [cytosol] + ATP [cytosol] + H2O [cytosol] => 5-S-glutathionyl-L-dopa [extracellular] + ADP [cytosol] + H+ [cytosol] + Pi [cytosol] | several | 7.6.2.2 | RALBP1 or ABCC1 | 9164836
Transport of 5-S-Cysteinyldopa | 5-S-cysteinyldopa [cytosol] <=> 5-S-cysteinyldopa [extracellular] | several | - | - | -
Transport of 4-S-Glutathionyl-5, 6-Dihydroxyindoline | 4-S-glutathionyl-5,6-dihydroxyindoline [cytosol] + ATP [cytosol] + H2O [cytosol] => 4-S-glutathionyl-5,6-dihydroxyindoline [extracellular] + ADP [cytosol] + H+ [cytosol] + Pi [cytosol] | several | - | - | -
Transport of 5-S-Cysteinyldopamine | 5-S-Cysteinyldopamine [cytosol] <=> 5-S-Cysteinyldopamine [extracellular] | several | - | - | -
Transport of 5-S-Glutathionyl-Dopamine | 5-S-glutathionyl-dopamine [cytosol] + ATP [cytosol] + H2O [cytosol] => 5-S-glutathionyl-dopamine [extracellular] + ADP [cytosol] + H+ [cytosol] + Pi [cytosol] | several | 7.6.2.2 | RALBP1 or ABCC1 | -
Transport of 6, 7-Dihydroxy-1, 2, 3, 4-Tetrahydroisoquinoline | 6,7-dihydroxy-1,2,3,4-tetrahydroisoquinoline [cytosol] <=> 6,7-dihydroxy-1,2,3,4-tetrahydroisoquinoline [extracellular] | several | - | - | 8420138
Transport of 6, 7-Dihydroxy-1, 2, 3, 4-Tetrahydroisoquinoline | 1,2-dehydrosalsolinol [cytosol] <=> 1,2-dehydrosalsolinol [extracellular] | several | - | - | 8420138
Ganglioside Ga1 (Asialo Gm1) Endocytosis | GA1 [extracellular] => GA1 [lysosome] | several | - | - | -
Ganglioside Gm1A Endocytosis | GM1alpha [extracellular] => GM1alpha [lysosome] | several | - | - | -
Ganglioside Gm2A Endocytosis | GM2alpha [extracellular] => GM2alpha [lysosome] | several | - | - | -
Ganglioside Gd3 Endocytosis | GD3 [extracellular] => GD3 [Golgi apparatus] | several | - | - | -
Ganglioside Gd3 Endocytosis | GD3 [extracellular] => GD3 [lysosome] | several | - | - | -
Transport of Gd3, Lysosomal | GD3 [lysosome] => GD3 [cytosol] | several | - | - | -
Transport of Gd3, Mitochondrial | GD3 [cytosol] => GD3 [mitochondria] | several | - | - | -
Ganglioside Gm1 Endocytosis | Ganglioside Gm1 [extracellular] => Ganglioside Gm1 [Golgi apparatus] | several | - | - | -
Ganglioside Gm1 Endocytosis | Ganglioside Gm1 [extracellular] => Ganglioside Gm1 [lysosome] | several | - | - | -
Ganglioside Gm2 Endocytosis | GM2 [extracellular] => GM2 [Golgi apparatus] | several | - | - | -
Ganglioside Gm2 Endocytosis | GM2 [extracellular] => GM2 [lysosome] | several | - | - | -
Ammonia Er Transport, Diffusion | NH4+ [cytosol] <=> NH4+ [endoplasmic reticulum] | several | - | - | -
Omega Hydroxy Testosterone Transport | 19-hydroxytestosterone [cytosol] <=> 19-hydroxytestosterone [endoplasmic reticulum] | several | - | - | -
transport of UDP-galactose (cytosol to nucleus) | UDP-galactose [cytosol] <=> UDP-galactose [nucleus] | several | - | - | -
UDPgalactose Transport, Endoplasmatic Reticulum | UDP-galactose [cytosol] => UDP-galactose [endoplasmic reticulum] | several | - | - | -
Fatty Acid Intracellular Transport, Mitochondrial | (9Z,12Z,15Z,18Z)-tetracosatetraenoyl-CoA [cytosol] <=> (9Z,12Z,15Z,18Z)-tetracosatetraenoyl-CoA [mitochondria] | several | - | - | -
Fatty Acid Intracellular Transport, Mitochondrial | (6Z,9Z,12Z,15Z,18Z)-tetracosapentaenoyl-CoA [cytosol] <=> (6Z,9Z,12Z,15Z,18Z)-tetracosapentaenoyl-CoA [mitochondria] | several | - | - | -
Fatty Acid Intracellular Transport, Mitochondrial | (9Z,12Z,15Z,18Z,21Z)-tetracosapentaenoyl-CoA [cytosol] <=> (9Z,12Z,15Z,18Z,21Z)-tetracosapentaenoyl-CoA [mitochondria] | several | - | - | -
Phytoceramide Transport, Golgi Apparatus | Phytoceramide [cytosol] => Phytoceramide [Golgi apparatus] | several | - | - | -
Phytoceramide Transport, Endoplasmatic Reticulum | Phytoceramide [cytosol] => Phytoceramide [endoplasmic reticulum] | several | - | - | -
transport of sphingosine (cytosol to nucleus) | sphingosine [cytosol] <=> sphingosine [nucleus] | several | - | - | 29937227, 32530796
Sphingosine Intracellular Transport | sphingosine [cytosol] <=> sphingosine [Golgi apparatus] | several | - | - | -
Dihydroceramide Transport, Golgi Apparatus | dihydroceramide pool [cytosol] => dihydroceramide pool [Golgi apparatus] | several | - | - | -
Dihydroceramide Transport, Endoplasmatic Reticulum | dihydroceramide pool [cytosol] => dihydroceramide pool [endoplasmic reticulum] | several | - | - | -
Phytosphingosine Transport, from Golgi to Cytosol (Flippase?) | phytosphingosine [Golgi apparatus] => phytosphingosine [cytosol] | several | - | - | -
Phytosphingosine Transport, from Er to Cytosol (Flippase?) | phytosphingosine [endoplasmic reticulum] => phytosphingosine [cytosol] | several | - | - | -
Transport of 3, 4-Dihydroxyphenylethanol via Passive Diffusion | 3,4-Dihydroxyphenylethanol [extracellular] <=> 3,4-Dihydroxyphenylethanol [cytosol] | several | - | - | -
Galactocerebroside Intracellular Transport | D-galactosyl-N-acylsphingosine [cytosol] <=> D-galactosyl-N-acylsphingosine [endoplasmic reticulum] | several | - | - | -
transport of D-galactosyl-N-acylsphingosine (cytosol to nucleus) | D-galactosyl-N-acylsphingosine [cytosol] <=> D-galactosyl-N-acylsphingosine [nucleus] | several | - | - | 29937227, 32530796
transport of ceramide pool (cytosol to nucleus) | ceramide pool [cytosol] <=> ceramide pool [nucleus] | several | - | - | 29937227, 32530796
Transport of Gd1A | GD1a [Golgi apparatus] => GD1a [cytosol] | several | - | - | -
transport of GD1a (cytosol to nucleus) | GD1a [cytosol] <=> GD1a [nucleus] | several | - | - | 29937227, 32530796
ADP/ATP Transporter, Golgi | ADP [Golgi apparatus] + ATP [cytosol] => ADP [cytosol] + ATP [Golgi apparatus] | several | - | - | -
Transport of Gd1B | GD1b [cytosol] <=> GD1b [lysosome] | several | - | - | -
Adenosine 3', 5'-Bisphosphate Lysosome Transport | PAP [lysosome] => PAP [cytosol] | several | - | - | -
Glucuronidated bile acid excretion (CA-24G) | ATP [cytosol] + H2O [cytosol] + Cholic acid-24glucuronide, CA-24G [cytosol] => ADP [cytosol] + H+ [cytosol] + Pi [cytosol] + Cholic acid-24glucuronide, CA-24G [extracellular] | several | - | ABCC2 or ABCC3 or ABCG2 | 10529008, 25210150
Glucuronidated Compound Transport (CA-24G) | Cholic acid-24glucuronide, CA-24G [cytosol] <=> Cholic acid-24glucuronide, CA-24G [endoplasmic reticulum] | several | - | - | -
Glucuronidated bile acid excretion (CDCA-24G) | ATP [cytosol] + H2O [cytosol] + Chenodeoxycholic acid-24glucuronide, CDCA-24G [cytosol] => ADP [cytosol] + H+ [cytosol] + Pi [cytosol] + Chenodeoxycholic acid-24glucuronide, CDCA-24G [extracellular] | several | - | ABCC2 or ABCB11 or ABCC3 or ABCG2 | 10529008, 25210150
Glucuronidated Compound Transport (CDCA-24G) | Chenodeoxycholic acid-24glucuronide, CDCA-24G [cytosol] <=> Chenodeoxycholic acid-24glucuronide, CDCA-24G [endoplasmic reticulum] | several | - | - | -
Glucuronidated bile acid excretion (CDCA-3G) | ATP [cytosol] + H2O [cytosol] + Chenodeoxycholic acid-3glucuronide, CDCA-3G [cytosol] => ADP [cytosol] + H+ [cytosol] + Pi [cytosol] + Chenodeoxycholic acid-3glucuronide, CDCA-3G [extracellular] | several | - | ABCC2 or ABCB11 or ABCC3 or ABCG2 | 10529008, 25210150
Glucuronidated Compound Transport (CDCA-3G) | Chenodeoxycholic acid-3glucuronide, CDCA-3G [cytosol] <=> Chenodeoxycholic acid-3glucuronide, CDCA-3G [endoplasmic reticulum] | several | - | - | -
Glucuronidated bile acid excretion (DCA-24g) | ATP [cytosol] + H2O [cytosol] + Deoxycholic acid-24glucuronide, CDA-24G [cytosol] => ADP [cytosol] + H+ [cytosol] + Pi [cytosol] + Deoxycholic acid-24glucuronide, CDA-24G [extracellular] | several | - | ABCC2 or ABCB11 or ABCC3 or ABCG2 | 10529008, 25210150
Glucuronidated Compound Transport (DCA-24g) | Deoxycholic acid-24glucuronide, CDA-24G [cytosol] <=> Deoxycholic acid-24glucuronide, CDA-24G [endoplasmic reticulum] | several | - | - | -
Glucuronidated bile acid excretion (DCA-3G) | ATP [cytosol] + H2O [cytosol] + Deoxycholic acid-3glucuronide, CDA-3G [cytosol] => ADP [cytosol] + H+ [cytosol] + Pi [cytosol] + Deoxycholic acid-3glucuronide, CDA-3G [extracellular] | several | - | ABCC2 or ABCB11 or ABCC3 or ABCG2 | 10529008, 25210150
Glucuronidated Compound Transport (DCA-3G) | Deoxycholic acid-3glucuronide, CDA-3G [cytosol] <=> Deoxycholic acid-3glucuronide, CDA-3G [endoplasmic reticulum] | several | - | - | -
Glucuronidated bile acid excretion (HCA-24G) | ATP [cytosol] + H2O [cytosol] + Hyocholic acid-24glucuronide, HCA-24G [cytosol] => ADP [cytosol] + H+ [cytosol] + Pi [cytosol] + Hyocholic acid-24glucuronide, HCA-24G [extracellular] | several | - | ABCC2 or ABCB11 or ABCC3 or ABCG2 | 10529008, 25210150
Glucuronidated Compound Transport (HCA-24G) | Hyocholic acid-24glucuronide, HCA-24G [cytosol] <=> Hyocholic acid-24glucuronide, HCA-24G [endoplasmic reticulum] | several | - | - | -
Glucuronidated bile acid excretion (HCA-6G) | ATP [cytosol] + H2O [cytosol] + Hyocholic acid-6glucuronide, HCA-6G [cytosol] => ADP [cytosol] + H+ [cytosol] + Pi [cytosol] + Hyocholic acid-6glucuronide, HCA-6G [extracellular] | several | - | ABCC2 or ABCB11 or ABCC3 or ABCG2 | 10529008, 25210150
Glucuronidated Compound Transport (HCA-6G) | Hyocholic acid-6glucuronide, HCA-6G [cytosol] <=> Hyocholic acid-6glucuronide, HCA-6G [endoplasmic reticulum] | several | - | - | -
Glucuronidated bile acid excretion (HDCA-24G) | ATP [cytosol] + H2O [cytosol] + Hyodeoxycholic acid-24glucuronide, HDCA-24G [cytosol] => ADP [cytosol] + H+ [cytosol] + Pi [cytosol] + Hyodeoxycholic acid-24glucuronide, HDCA-24G [extracellular] | several | - | ABCC2 or ABCB11 or ABCC3 or ABCG2 | 10529008, 25210150
Glucuronidated Compound Transport (HDCA-24G) | Hyodeoxycholic acid-24glucuronide, HDCA-24G [cytosol] <=> Hyodeoxycholic acid-24glucuronide, HDCA-24G [endoplasmic reticulum] | several | - | - | -
Glucuronidated bile acid excretion (HDCA-6G) | ATP [cytosol] + H2O [cytosol] + Hyodeoxycholic acid-6glucuronide, HDCA-6G [cytosol] => ADP [cytosol] + H+ [cytosol] + Pi [cytosol] + Hyodeoxycholic acid-6glucuronide, HDCA-6G [extracellular] | several | - | ABCC2 or ABCB11 or ABCC3 or ABCG2 | 10529008, 25210150
Glucuronidated Compound Transport (HDCA-6G) | Hyodeoxycholic acid-6glucuronide, HDCA-6G [cytosol] <=> Hyodeoxycholic acid-6glucuronide, HDCA-6G [endoplasmic reticulum] | several | - | - | -
Glucuronidated bile acid excretion (LCA-24G) | ATP [cytosol] + H2O [cytosol] + Lithocholic acid-24glucuronide, CDCA-24G [cytosol] => ADP [cytosol] + H+ [cytosol] + Pi [cytosol] + Lithocholic acid-24glucuronide, CDCA-24G [extracellular] | several | - | ABCC2 or ABCB11 or ABCC3 or ABCG2 | 10529008, 25210150
Glucuronidated Compound Transport (LCA-24G) | Lithocholic acid-24glucuronide, CDCA-24G [cytosol] <=> Lithocholic acid-24glucuronide, CDCA-24G [endoplasmic reticulum] | several | - | - | -
Glucuronidated bile acid excretion (LCA-3G) | ATP [cytosol] + H2O [cytosol] + Lithocholic acid-3glucuronide, CDCA-3G [cytosol] => ADP [cytosol] + H+ [cytosol] + Pi [cytosol] + Lithocholic acid-3glucuronide, CDCA-3G [extracellular] | several | - | ABCC2 or ABCB11 or ABCC3 or ABCG2 | 10529008, 25210150
Glucuronidated Compound Transport (LCA-3G) | Lithocholic acid-3glucuronide, CDCA-3G [cytosol] <=> Lithocholic acid-3glucuronide, CDCA-3G [endoplasmic reticulum] | several | - | - | -
Bile salt transport (hyodeoxycholic acid) | hyodeoxycholate [cytosol] <=> hyodeoxycholate [endoplasmic reticulum] | several | - | - | 15975683
1A25HVITD2tm | 1-alpha,25-dihydroxyvitamin D2 [mitochondria] <=> 1-alpha,25-dihydroxyvitamin D2 [cytosol] | several | - | - | -
1A25HVITD2t | 1-alpha,25-dihydroxyvitamin D2 [cytosol] <=> 1-alpha,25-dihydroxyvitamin D2 [extracellular] | several | - | - | -
GLACtm | D-glucurono-6,3-lactone [cytosol] <=> D-glucurono-6,3-lactone [mitochondria] | several | - | - | -
PIt2mi | H+ [inner mitochondria] + Pi [inner mitochondria] => H+ [mitochondria] + Pi [mitochondria] | several | - | SLC25A3 | -
Htmi | H+ [inner mitochondria] => H+ [mitochondria] | several | - | SLC25A14 or UCP1 or SLC25A27 or UCP3 or UCP2 | -
transport of biomass (cytosol to extracellular) | biomass [cytosol] => biomass [extracellular] | several | - | - | -
acyl-CoA pool transport (Cytosol to Peroxisome) | acyl-CoA pool [cytosol] <=> acyl-CoA pool [peroxisome] | several | - | - | -
TAG-chylomicron pool transport (Cytosol to Extracellular) | TAG-chylomicron pool [cytosol] => TAG-chylomicron pool [extracellular] | several | - | - | -
TAG-chylomicron pool transport (Cytosol to Lysosome) | TAG-chylomicron pool [cytosol] <=> TAG-chylomicron pool [lysosome] | several | - | - | -
1,2-diacylglycerol-LD-PC pool transport(Cytosol to Golgi apparatus) | 1,2-diacylglycerol-LD-PC pool [cytosol] <=> 1,2-diacylglycerol-LD-PC pool [Golgi apparatus] | several | - | - | -
transport of 1,2-diacylglycerol-LD-PC pool (cytosol to nucleus) | 1,2-diacylglycerol-LD-PC pool [cytosol] <=> 1,2-diacylglycerol-LD-PC pool [nucleus] | several | - | - | 29937227, 32530796
1,2-diacylglycerol-LD-PC pool transport(Cytosol to Extracellular) | 1,2-diacylglycerol-LD-PC pool [cytosol] => 1,2-diacylglycerol-LD-PC pool [extracellular] | several | - | - | -
transport of 1,2-diacylglycerol-LD-PI pool (cytosol to nucleus) | 1,2-diacylglycerol-LD-PI pool [cytosol] <=> 1,2-diacylglycerol-LD-PI pool [nucleus] | several | - | - | 29937227, 32530796
CDP-diacylglycerol-CL pool transport(Cytosol to Mitochondria) | CDP-diacylglycerol-CL pool [cytosol] <=> CDP-diacylglycerol-CL pool [mitochondria] | several | - | - | -
fatty acid-chylomicron pool transport(Cytosol to Extracellular) | fatty acid-chylomicron pool [cytosol] => fatty acid-chylomicron pool [extracellular] | several | - | - | -
fatty acid-VLDL pool transport(Cytosol to Extracellular) | fatty acid-VLDL pool [cytosol] => fatty acid-VLDL pool [extracellular] | several | - | - | -
phosphatidate-LD-PI pool transport(Cytosol to Mitochondria) | phosphatidate-LD-PI pool [cytosol] <=> phosphatidate-LD-PI pool [mitochondria] | several | - | - | -
phosphatidate-LD-PI pool transport(Cytosol to Endoplasmic reticulum) | phosphatidate-LD-PI pool [cytosol] <=> phosphatidate-LD-PI pool [endoplasmic reticulum] | several | - | - | -
phosphatidate-LD-PI pool transport (Cytosol to Golgi apparatus) | phosphatidate-LD-PI pool [cytosol] <=> phosphatidate-LD-PI pool [Golgi apparatus] | several | - | - | -
phosphatidate-LD-PS pool transport (Cytosol to Endoplasmic reticulum) | phosphatidate-LD-PS pool [cytosol] <=> phosphatidate-LD-PS pool [endoplasmic reticulum] | several | - | - | -
phosphatidate-LD-PS pool transport (Cytosol to Golgi apparatus) | phosphatidate-LD-PS pool [cytosol] <=> phosphatidate-LD-PS pool [Golgi apparatus] | several | - | - | -
protein transport (Cytosol to Endoplasmic reticulum) | [protein] [cytosol] <=> [protein] [endoplasmic reticulum] | several | - | - | -
N-formyl-L-glutamate transport (Cytosol to Extracellular) | N-formyl-L-glutamate [cytosol] => N-formyl-L-glutamate [extracellular] | several | - | - | -
transport of alpha-muricholic acid (cytosol to extracellular) | ATP [cytosol] + H2O [cytosol] + alpha-muricholic acid [cytosol] => ADP [cytosol] + H+ [cytosol] + Pi [cytosol] + alpha-muricholic acid [extracellular] | several | - | ABCB11 or ABCC3 | 2018466, 6861760
transport of beta-muricholic acid (cytosol to extracellular) | ATP [cytosol] + H2O [cytosol] + beta-muricholic acid [cytosol] => ADP [cytosol] + H+ [cytosol] + Pi [cytosol] + beta-muricholic acid [extracellular] | several | - | ABCB11 or ABCC3 | 2018466, 6861760
transport of tauro-alpha-muricholic acid (cytosol to extracellular) | ATP [cytosol] + H2O [cytosol] + tauro-alpha-muricholic acid [cytosol] => ADP [cytosol] + H+ [cytosol] + Pi [cytosol] + tauro-alpha-muricholic acid [extracellular] | several | - | ABCB11 or ABCC3 | 17404808, 19498215
transport of taurodehydrocholic acid (cytosol to extracellular) | ATP [cytosol] + H2O [cytosol] + taurodehydrocholic acid [cytosol] => ADP [cytosol] + H+ [cytosol] + Pi [cytosol] + taurodehydrocholic acid [extracellular] | several | - | ABCB11 or ABCC3 | 17404808, 19498215
transport of glycohyocholic acid (cytosol to extracellular) | ATP [cytosol] + H2O [cytosol] + glycohyocholic acid [cytosol] => ADP [cytosol] + H+ [cytosol] + Pi [cytosol] + glycohyocholic acid [extracellular] | several | - | ABCB11 or ABCC3 | 17404808, 19498215
transport of murideoxycholic acid (cytosol to extracellular) | ATP [cytosol] + H2O [cytosol] + murideoxycholic acid [cytosol] => ADP [cytosol] + H+ [cytosol] + Pi [cytosol] + murideoxycholic acid [extracellular] | several | - | ABCB11 or ABCC3 | 17404808, 19498215
transport of glycodehydrocholic acid (cytosol to extracellular) | ATP [cytosol] + H2O [cytosol] + glycodehydrocholic acid [cytosol] => ADP [cytosol] + H+ [cytosol] + Pi [cytosol] + glycodehydrocholic acid [extracellular] | several | - | ABCB11 or ABCC3 | 17404808, 19498215
transport of tauro-beta-muricholic acid (cytosol to extracellular) | ATP [cytosol] + H2O [cytosol] + tauro-beta-muricholic acid [cytosol] => ADP [cytosol] + H+ [cytosol] + Pi [cytosol] + tauro-beta-muricholic acid [extracellular] | several | - | ABCB11 or ABCC3 | 17404808, 19498215
transport of tauro-omega-muricholic acid (cytosol to extracellular) | ATP [cytosol] + H2O [cytosol] + tauro-omega-muricholic acid [cytosol] => ADP [cytosol] + H+ [cytosol] + Pi [cytosol] + tauro-omega-muricholic acid [extracellular] | several | - | ABCB11 or ABCC3 | 17404808, 19498215
transport of glycohyodeoxycholic acid (cytosol to extracellular) | ATP [cytosol] + H2O [cytosol] + glycohyodeoxycholic acid [cytosol] => ADP [cytosol] + H+ [cytosol] + Pi [cytosol] + glycohyodeoxycholic acid [extracellular] | several | - | ABCB11 or ABCC3 | 17404808, 19498215
transport of dAMP (cytosol to nucleus) | dAMP [cytosol] <=> dAMP [nucleus] | several | - | - | -
transport of RNA (nucleus to cytosol) | RNA [nucleus] => RNA [cytosol] | several | - | NUP160 and TPR and NDC1 and NUP133 and NUP37 and SEH1L and NUP50 and NUP188 and RAE1 and NUP93 and NUP88 and NUP98 and NUP107 and NUP155 and GLE1 and NUP43 and NUP153 and NUP85 and NUP214 and NUP210 and NUP42 and NUP54 and NUP58 and RANBP2 and AHCTF1 and NUP205 and SEC13 and DDX19B and NUP35 and POM121 and NUP62 | 25836925
transport of [apocarboxylase] (cytosol to mitochondria) | [apocarboxylase] [cytosol] <=> [apocarboxylase] [mitochondria] | several | - | - | -
transport of AMP (cytosol to peroxisome) | AMP [cytosol] <=> AMP [peroxisome] | several | - | SLC25A17 | 22185573
transport of ADP (cytosol to peroxisome) | ADP [cytosol] <=> ADP [peroxisome] | several | - | SLC25A17 | 22185573
transport of CoA (peroxisome to cytosol) and FMN (cytosol to peroxisome) | CoA [peroxisome] + FMN [cytosol] <=> CoA [cytosol] + FMN [peroxisome] | several | - | SLC25A17 | 22185573
transport of FAD (peroxisome to cytosol) and FMN (cytosol to peroxisome) | FAD [peroxisome] + FMN [cytosol] <=> FAD [cytosol] + FMN [peroxisome] | several | - | SLC25A17 | 22185573
transport of FMN (cytosol to peroxisome) and NAD+ (peroxisome to cytosol) | FMN [cytosol] + NAD+ [peroxisome] <=> FMN [peroxisome] + NAD+ [cytosol] | several | - | SLC25A17 | 22185573
transport of AMP (peroxisome to cytosol) and FMN (cytosol to peroxisome) | AMP [peroxisome] + FMN [cytosol] <=> AMP [cytosol] + FMN [peroxisome] | several | - | SLC25A17 | 22185573
transport of ADP (peroxisome to cytosol) and FMN (cytosol to peroxisome) | ADP [peroxisome] + FMN [cytosol] <=> ADP [cytosol] + FMN [peroxisome] | several | - | SLC25A17 | 22185573
transport of CoA (peroxisome to cytosol) and FAD (cytosol to peroxisome) | CoA [peroxisome] + FAD [cytosol] <=> CoA [cytosol] + FAD [peroxisome] | several | - | SLC25A17 | 22185573
transport of FAD (cytosol to peroxisome) and NAD+ (peroxisome to cytosol) | FAD [cytosol] + NAD+ [peroxisome] <=> FAD [peroxisome] + NAD+ [cytosol] | several | - | SLC25A17 | 22185573
transport of AMP (peroxisome to cytosol) and FAD (cytosol to peroxisome) | AMP [peroxisome] + FAD [cytosol] <=> AMP [cytosol] + FAD [peroxisome] | several | - | SLC25A17 | 22185573
transport of ADP (peroxisome to cytosol) and FAD (cytosol to peroxisome) | ADP [peroxisome] + FAD [cytosol] <=> ADP [cytosol] + FAD [peroxisome] | several | - | SLC25A17 | 22185573
transport of CoA (peroxisome to cytosol) and NAD+ (cytosol to peroxisome) | CoA [peroxisome] + NAD+ [cytosol] <=> CoA [cytosol] + NAD+ [peroxisome] | several | - | SLC25A17 | 22185573

Subsystem: Transport reactions